A compound

[Properties]
- Formula: C9H12FN3O4
- Exact mass: 245.0812
- Mol weight: 245.21

[Reactions]
- Capecitabine + H2O <=> this compound + 1-Pentanol + CO2 (R08220, EC 3.1.1.1)
- this compound + H2O <=> 5'-Deoxy-5-fluorouridine + Ammonia (R08221, EC 3.5.4.5)

[Pathways]
- Drug metabolism - other enzymes (map00983)

[Classification]
- Glycosides > N-glycosides

Name of this compound: 5'-Deoxy-5-fluorocytidine
KEGG compound C16635

[Cross-references]
- PubChem: 51090961
- ChEBI: 80627
- J-GLOBAL: J548.939C
